CCDC69 (Homo sapiens): relations recorded in Comparative Toxicogenomics Database
This database curates links between chemicals and genes. Its gene-to-gene pairs are inferred by rule, often only because both genes are linked to the same chemical, so the cited papers may not show a direct effect.

CCDC69 has its expression controlled by INS [PMID 28628672]; NOG [PMID 27188386].
CCDC69 has its state changed by AQP7 [PMID 11972053, 32406909]; AQP9 [PMID 11972053, 19341753, 32406909]; AS3MT [PMID 28537708, 32406909]; CTSL [PMID 23968587, 32406909]; GSTO1 [PMID 16930657, 32406909]; PNP [PMID 12928150, 19248796, 32406909]; SLCO1B1 [PMID 16479312, 32406909].
CCDC69 is affected by 2,3,7,8-tetrachlorodibenzodioxine [PMID 21632981, 32109520]; 3-isobutyl-1-methyl-7H-xanthine [PMID 28628672]; Lactic Acid [PMID 30851411]; N(alpha)-methyl-L-tryptophan [PMID 31054353]; aflatoxin B1 [PMID 27153756]; arsenite(3-) [PMID 32406909]; belinostat [PMID 26272509, 27188386]; bisphenol A [PMID 21786754, 28628672, 30903817]; cisplatin [PMID 27392435, 27594783]; copper(II) sulfate [PMID 19549813]; cyclosporin A [PMID 20106945, 25562108]; dexamethasone [PMID 25047013, 28628672]; disodium selenite [PMID 18175754]; dorsomorphin [PMID 27188386]; doxorubicin [PMID 29803840]; entinostat [PMID 26272509, 27188386]; genistein [PMID 20884965]; indometacin [PMID 28628672]; methyl methanesulfonate [PMID 23649840]; panobinostat [PMID 26272509, 27188386]; perfluorohexanesulfonic acid [PMID 25812627]; perfluorononanoic acid [PMID 25812627]; perfluorooctane-1-sulfonic acid [PMID 25812627]; perfluorooctanoic acid [PMID 25812627]; phenylmercury acetate [PMID 26272509, 27188386].
CCDC69 is affected by quercetin [PMID 21632981]; silicon dioxide [PMID 25895662]; sodium arsenite [PMID 34032870]; sunitinib [PMID 31533062]; trichostatin A [PMID 24935251]; triclosan [PMID 30510588]; valproic acid [PMID 23179753, 24383497, 25979313, 26272509, 27188386, 28001369].
CCDC69 is in a complex with G3BP1.